2,4-dienoyl-CoA reductase [(2E)-enoyl-CoA-producing]
Rhea reaction RHEA:45232

Enzyme classification: EC 1.3.1.34, 2,4-dienoyl-CoA reductase [(2E)-enoyl-CoA-producing]
Equation: a (2E,4Z)-dienoyl-CoA + NADPH + H(+) = a 4,5-saturated-(2E)-enoyl-CoA + NADP(+)
Left side:
- a (2E,4Z)-dienoyl-CoA [(2E,4Z)-dienoyl-CoA(4−)]: CHEBI:85099; formula C26H35N7O17P3SR, charge -4; SMILES */C=C\C=C\C(=O)SCCNC(=O)CCNC(=O)[C@H](O)C(C)(C)COP(=O)([O-])OP(=O)([O-])OC[C@H]1O[C@@H](n2cnc3c(N)ncnc32)[C@H](O)[C@@H]1OP(=O)([O-])[O-]
- NADPH [NADPH(4−)]: CHEBI:57783; formula C21H26N7O17P3, charge -4; SMILES NC(=O)C1=CN([C@@H]2O[C@H](COP(=O)([O-])OP(=O)([O-])OC[C@H]3O[C@@H](n4cnc5c(N)ncnc54)[C@H](OP(=O)([O-])[O-])[C@@H]3O)[C@@H](O)[C@H]2O)C=CC1
- H(+) [hydron]: CHEBI:15378; formula H, charge 1; SMILES [H+]
Right side:
- a 4,5-saturated-(2E)-enoyl-CoA [4,5-saturated-trans-2-enoyl-CoA(4−)]: CHEBI:85100; formula C26H37N7O17P3SR, charge -4; SMILES *CC/C=C/C(=O)SCCNC(=O)CCNC(=O)[C@H](O)C(C)(C)COP(=O)([O-])OP(=O)([O-])OC[C@H]1O[C@@H](n2cnc3c(N)ncnc32)[C@H](O)[C@@H]1OP(=O)([O-])[O-]
- NADP(+) [NADP(3−)]: CHEBI:58349; formula C21H25N7O17P3, charge -3; SMILES NC(=O)c1ccc[n+]([C@@H]2O[C@H](COP(=O)([O-])OP(=O)([O-])OC[C@H]3O[C@@H](n4cnc5c(N)ncnc54)[C@H](OP(=O)([O-])[O-])[C@@H]3O)[C@@H](O)[C@H]2O)c1
Reaction SMILES (left to right): */C=C\C=C\C(=O)SCCNC(=O)CCNC(=O)[C@H](O)C(C)(C)COP(=O)([O-])OP(=O)([O-])OC[C@H]1O[C@@H](N2C=NC3=C2N=CN=C3N)[C@H](O)[C@@H]1OP(=O)([O-])[O-].NC(=O)C1=CN([C@@H]2O[C@H](COP(=O)([O-])OP(=O)([O-])OC[C@H]3O[C@@H](N4C=NC5=C4N=CN=C5N)[C@H](OP(=O)([O-])[O-])[C@@H]3O)[C@@H](O)[C@H]2O)C=CC1.[H+]>>*CC/C=C/C(=O)SCCNC(=O)CCNC(=O)[C@H](O)C(C)(C)COP(=O)([O-])OP(=O)([O-])OC[C@H]1O[C@@H](N2C=NC3=C2N=CN=C3N)[C@H](O)[C@@H]1OP(=O)([O-])[O-].NC(=O)C1=CC=C[N+]([C@@H]2O[C@H](COP(=O)([O-])OP(=O)([O-])OC[C@H]3O[C@@H](N4C=NC5=C4N=CN=C5N)[C@H](OP(=O)([O-])[O-])[C@@H]3O)[C@@H](O)[C@H]2O)=C1
Status: approved, chemically balanced.
Gene Ontology function: GO:0008670 2,4-dienoyl-CoA reductase (NADPH) activity
Cross-references: MetaCyc RXN-20995
General form of 1 reaction(s):
- (2E)-decenoyl-CoA + NADP(+) = (2E,4Z)-decadienoyl-CoA + NADPH + H(+) (RHEA:53708)

Enzymes curated in Swiss-Prot (2 proteins, 2 organisms):
- Escherichia coli (strain K12): fadH, 2,4-dienoyl-CoA reductase [(2E)-enoyl-CoA-producing] (P42593; experimental; PMID:6363415)
- Bacillus subtilis (strain 168): fadH, Probable 2,4-dienoyl-CoA reductase [(2E)-enoyl-CoA-producing] (O34717)

Literature: PMID:6363415, PMID:11514237
